AMH-AMHR2 signaling leading to anti-mullerian signaling pathway (Human)
Organism: Homo sapiens
Type: Gene Ontology causal activity model

Activities:
1. hormone activity, enabled by AMH [author statement supported by traceable reference: PMID 3754790]
   occurs in: extracellular region [PMID 3754790]
   part of: anti-Mullerian hormone receptor signaling pathway [PMID 20861221]
   directly positively regulates (+) step 2 (AMHR2 anti-Mullerian hormone receptor activity) [author statement supported by traceable reference: PMID 3754790]

2. anti-Mullerian hormone receptor activity, enabled by AMHR2 [direct assay: PMID 10854429]
   occurs in: plasma membrane [PMID 11549681]
   part of: anti-Mullerian hormone receptor signaling pathway [PMID 10854429]
   directly positively regulates (+) step 3 (BMPR1A transforming growth factor beta receptor activity, type I) [direct assay: PMID 10854429]

3. transforming growth factor beta receptor activity, type I, enabled by BMPR1A [direct assay: PMID 9136927]
   occurs in: plasma membrane [PMID 15657086]
   part of: anti-Mullerian hormone receptor signaling pathway [PMID 12368913]
   directly positively regulates (+) step 5 (SMAD1 DNA-binding transcription factor activity, RNA polymerase II-specific) [direct assay: PMID 9136927]; step 4 (SMAD5 DNA-binding transcription factor activity, RNA polymerase II-specific) [direct assay: PMID 9136927]

4. DNA-binding transcription factor activity, RNA polymerase II-specific, enabled by SMAD5 [biological aspect of ancestor: GO_REF:0000033]
   occurs in: chromatin [PMID 9759503]
   part of: anti-Mullerian hormone receptor signaling pathway [PMID 24312319]

5. DNA-binding transcription factor activity, RNA polymerase II-specific, enabled by SMAD1 [direct assay: PMID 12270938]
   occurs in: chromatin [PMID 8653785]
   part of: anti-Mullerian hormone receptor signaling pathway [PMID 24312319]

Gene products: AMH, AMHR2, BMPR1A, SMAD1, SMAD5